Source: MetaCyc pathway diagram

Processes:
1. a triglyceride + H2O => H+ + a fatty acid + a 1,2-diglyceride
   catalysed by: HSL; YKR089C [lipid droplet] (inhibited by cerulenin [lipid droplet]); YMR313C [lipid droplet] (inhibited by cerulenin [lipid droplet]); YKL140W; YOR081C (inhibited by Cu2+, Zn2+); triacylglycerol lipase [storage vacuole] (inhibited by paraoxon [storage vacuole], diisopropyl fluorophosphate [storage vacuole]); pancreatic triacylglycerol lipase [extracellular region]
2. a 1,2-diglyceride + H2O => H+ + a 2-acylglycerol + a fatty acid
   catalysed by: HSL; YMR313C [lipid droplet]
3. a 2-acylglycerol => a 1-monoglyceride
4. H2O + a 1-monoglyceride => H+ + glycerol + a fatty acid
   catalysed by: acylhydrolase; YMR210W; YKL094W [lipid droplet]

The pathway described above is: triacylglycerol degradation

Identifier: LIPAS-PWY
